Pathway figure: Control of the IFNG axis and the GAIT paradigm of translational silencing
Paper: Translation Control: A Multifaceted Regulator of Inflammatory Response. Barsanjit Mazumder, et al. J Immunol. ;184(7):3311-3319. PMC2860598, F4
Automatic matches of the figure's words to Homo sapiens gene names (unchecked): EIF2AK2, SYNCRIP, ELF3, GAPDH, IL18

Caption: Control of the IFN-γ axis and the GAIT paradigm of translational silencing. IL-18, an epithelial cell-derived factor, induces IFN-γ in T cells. The synthesis of both IL-18 and IFN-γ is under translational control by sequence elements at the 5′ UTR of their cognate mRNAs (left). In myeloid cells (such as macrophages), IFN-γ induces the initial inflammatory signal that is eventually silenced by an ordered assembly of the GAIT complex (subunits in yellow). Formation of GAIT complex requires the release of its subunit proteins from their parental complex triggered by phosphorylation events (phosphate groups in red). The binding of silencing-competent GAIT complex at the GAIT elements of the 3′ UTRs of the mRNAs (the members of the posttranscriptional operon) encoding inflammatory proteins directly blocks translation by intercepting the recruitment of 40S ribosomal subunit. Translational silencing of a group of inflammatory proteins by the GAIT pathway resolves inflammation.
